Organism: Chlorobium phaeobacteroides (strain DSM 266 / SMG 266 / 2430)

Member: Lipoprotein signal peptidase, gene lspA (Cpha266_0707), UniProt A1BED5, EC 3.4.23.36
  Release of signal peptides from bacterial membrane prolipoproteins. Hydrolyzes -Xaa-Yaa-Zaa-|-(S,diacylglyceryl)Cys-, in which Xaa is hydrophobic (preferably Leu), and Yaa (Ala or Ser) and Zaa (Gly or Ala) have small, neutral side chains.
  Location: Cell inner membrane; Multi-pass membrane protein
  Function: This protein specifically catalyzes the removal of signal peptides from prolipoproteins.
  Evidence for the pathway: by sequence model

Pathway: lipoprotein biosynthesis (signal peptide cleavage) (protein modification) in Chlorobium phaeobacteroides (strain DSM 266 / SMG 266 / 2430).
